Curated chemical-gene interactions, Comparative Toxicogenomics Database
Organism: Rattus norvegicus

Effects on cell and tissue processes:
- the compound inhibits the reaction [methylmercuric chloride results in decreased cellular metabolic process], in Ganglia, Spinal, Neurons, Cells, Cultured (PMID 38692911)

Compound: 2-amino-3-(4-((5-amino-2-phenylbenzo(d)oxazol-7-yl)methoxy)-3,5-dichlorophenyl)propanoic acid (MeSH C548172)
